Pathway figure: Wounds healing by exosomes derived from adipose stem cells containing lncRNA
Paper: Therapeutic potential of exosomal lncRNAs derived from stem cells in wound healing: focusing on mesenchymal stem cells. Ali Morabbi, et al. Stem Cell Res Ther. 2025;16(NA). PMC11816792, F2
Automatic matches of the figure's words to Homo sapiens gene names (unchecked): MALAT1, H19, NEAT1, XIST, GAS5, SENCR, LINC00511, PAQR3, TLR7, MIR378A, STAT3, SOX9, FBN1, ULK1, DDR2, VEGFA, TWIST1

Caption: Wounds healing by exosomes derived from adipose stem cells containing lncRNA. Adipose stem cells, as pluripotent cells with high self-renewal capability, can play a prominent role in wound healing by releasing exosomes containing specific cellular contents, including LncRNAs. Among the most known and effective LncRNAs present in these exosomes are NEAT1, XIST, GAS5, H19, MALAT1, SENCR, and Linc00511, each of which contributes to the improvement of wounds through their unique molecular pathways. NEAT1 promotes the expression of UIL1 by inhibiting miR-17-5p and thus increases autophagic activity. MALAT1 increases cell migration and angiogenesis by inhibiting miR-124 and interacting with the Wnt/β-catenin pathway. Also, by inhibiting miR-374a-5p, MALAT1 improves mitochondrial function and inhibits apoptosis in fibroblasts. Furthermore, MALAT1 promotes the proliferation and migration of human skin fibroblasts (HSFs) by inhibiting miR-378a and increasing the expression of FGF2, and H19 enhances the proliferation and migration of HSFs by inhibiting miR-29b and increasing the expression of FBN1, and inhibiting miR-19b and increasing the expression of SOX9, then interacting with the Wnt/β-catenin pathway. H19 also supports fibroblast proliferation, migration, and angiogenesis by activating STAT3. SENCR promotes angiogenesis in damaged tissue by increasing the expression of VEGF-A and Linc00511 by inhibiting PAQR3, which increases TWIST1. XIST increases DDR2 expression and proliferation and migration in mouse dermal fibroblasts (MDFs) cells by inhibiting miR-96-5p. GAS5 accelerates wound healing by reducing inflammation through interaction with TLR7 and regulation of inflammatory pathway genes
